EC 2.4.1.155: alpha-1,6-mannosyl-glycoprotein 6-beta-N-acetylglucosaminyltransferase

Other names: alpha-1,3(6)-mannosylglycoprotein beta-1,6-N-acetylglucosaminyltransferase; alpha-mannoside beta-1,6-N-acetylglucosaminyltransferase; GlcNAc-T V; GnTV; N-acetylglucosaminyltransferase V; UDP-N-acetylglucosamine:alpha-mannoside-beta1,6 N-acetylglucosaminyltransferase; uridine diphosphoacetylglucosamine-alpha-mannoside beta1->6-acetylglucosaminyltransferase
Class: Transferases (EC 2.-.-.-) > Glycosyltransferases (EC 2.4.-.-) > Hexosyltransferases (EC 2.4.1.-)
Reaction catalysed:
- N(4)-{beta-D-GlcNAc-(1->2)-[beta-D-GlcNAc-(1->4)]-alpha-D-Man-(1->3)-[beta-D-GlcNAc-(1->2)-alpha-D-Man-(1->6)]-beta-D-Man-(1->4)-beta-D-GlcNAc-(1->4)-beta-D-GlcNAc}-L-asparaginyl-[protein] + UDP-N-acetyl-alpha-D-glucosamine = N(4)-{beta-D-GlcNAc-(1->2)-[beta-D-GlcNAc-(1->4)]-alpha-D-Man-(1->3)-[beta-D-GlcNAc-(1->2)-[beta-D-GlcNAc-(1->6)]-alpha-D-Man-(1->6)]-beta-D-Man-(1->4)-beta-D-GlcNAc-(1->4)-beta-D-GlcNAc}-L-asparaginyl-[protein] + UDP + H(+)
Rhea reactions: N(4)-{beta-D-GlcNAc-(1->2)-[beta-D-GlcNAc-(1->4)]-alpha-D-Man-(1->3)-[beta-D-GlcNAc-(1->2)-alpha-D-Man-(1->6)]-beta-D-Man-(1->4)-beta-D-GlcNAc-(1->4)-beta-D-GlcNAc}-L-asparaginyl-[protein] + UDP-N-acetyl-alpha-D-glucosamine = N(4)-{beta-D-GlcNAc-(1->2)-[beta-D-GlcNAc-(1->4)]-alpha-D-Man-(1->3)-[beta-D-GlcNAc-(1->2)-[beta-D-GlcNAc-(1->6)]-alpha-D-Man-(1->6)]-beta-D-Man-(1->4)-beta-D-GlcNAc-(1->4)-beta-D-GlcNAc}-L-asparaginyl-[protein] + UDP + H(+) (RHEA:16921)
Comments:
- The enzyme, found in vertebrates, participates in the processing of N-glycans in the Golgi apparatus.
- It catalyzes the addition of N-acetylglucosamine in beta 1-6 linkage to the alpha-linked mannose of biantennary N-linked oligosaccharides, and thus enables the synthesis of tri- and tetra-antennary complexes.
Cofactors recorded on its proteins: Mn(2+) (2)
Pathways recorded on its proteins:
- Protein modification; protein glycosylation (7)

Swiss-Prot proteins (7 in 5 organisms):
- Caenorhabditis elegans: gly-2 (Q9NDH7)
- Cricetulus griseus (Chinese hamster) (Cricetulus barabensis griseus): MGAT5 (P97259)
- Homo sapiens (Human): MGAT5 (Q09328), MGAT5B (Q3V5L5)
- Mus musculus (Mouse): Mgat5 (Q8R4G6), Mgat5b (Q765H6)
- Rattus norvegicus (Rat): Mgat5 (Q08834)
